Participants:
- (9Z)-tetradecenoate [myristoleate]: CHEBI:32370; formula C14H25O2, charge -1; SMILES CCCC/C=C\CCCCCCCC(=O)[O-]
- ATP [ATP(4−)]: CHEBI:30616; formula C10H12N5O13P3, charge -4; SMILES Nc1ncnc2c1ncn2[C@@H]1O[C@H](COP(=O)([O-])OP(=O)([O-])OP(=O)([O-])[O-])[C@@H](O)[C@H]1O
- CoA [coenzyme A(4−)]: CHEBI:57287; formula C21H32N7O16P3S, charge -4; SMILES CC(C)(COP(=O)([O-])OP(=O)([O-])OC[C@H]1O[C@@H](n2cnc3c(N)ncnc32)[C@H](O)[C@@H]1OP(=O)([O-])[O-])[C@@H](O)C(=O)NCCC(=O)NCCS
- (9Z)-tetradecenoyl-CoA [(9Z)-myristoleoyl-CoA(4−)]: CHEBI:65060; formula C35H56N7O17P3S, charge -4; SMILES CCCC/C=C\CCCCCCCC(=O)SCCNC(=O)CCNC(=O)[C@H](O)C(C)(C)COP(=O)([O-])OP(=O)([O-])OC[C@H]1O[C@@H](n2cnc3c(N)ncnc32)[C@H](O)[C@@H]1OP(=O)([O-])[O-]
- AMP [adenosine 5'-monophosphate(2−)]: CHEBI:456215; formula C10H12N5O7P, charge -2; SMILES Nc1ncnc2c1ncn2[C@@H]1O[C@H](COP(=O)([O-])[O-])[C@@H](O)[C@H]1O
- diphosphate [diphosphate(3−)]: CHEBI:33019; formula HO7P2, charge -3; SMILES O=P([O-])([O-])OP(=O)([O-])O
Reaction SMILES (left to right): CCCC/C=C\CCCCCCCC(=O)[O-].NC1=NC=NC2=C1N=CN2[C@@H]1O[C@H](COP(=O)([O-])OP(=O)([O-])OP(=O)([O-])[O-])[C@@H](O)[C@H]1O.CC(C)(COP(=O)([O-])OP(=O)([O-])OC[C@H]1O[C@@H](N2C=NC3=C2N=CN=C3N)[C@H](O)[C@@H]1OP(=O)([O-])[O-])[C@@H](O)C(=O)NCCC(=O)NCCS>>CCCC/C=C\CCCCCCCC(=O)SCCNC(=O)CCNC(=O)[C@H](O)C(C)(C)COP(=O)([O-])OP(=O)([O-])OC[C@H]1O[C@@H](N2C=NC3=C2N=CN=C3N)[C@H](O)[C@@H]1OP(=O)([O-])[O-].NC1=NC=NC2=C1N=CN2[C@@H]1O[C@H](COP(=O)([O-])[O-])[C@@H](O)[C@H]1O.O=P([O-])([O-])OP(=O)([O-])O
Status: approved, chemically balanced.

Enzymes curated in Swiss-Prot (3 proteins, 1 organisms):
- Saccharomyces cerevisiae (strain ATCC 204508 / S288c) (Baker's yeast): FAA1, Long-chain-fatty-acid--CoA ligase 1 (P30624; physiological direction left-to-right; experimental; PMID:8206942); FAA3, Long-chain-fatty-acid--CoA ligase 3 (P39002; physiological direction left-to-right; experimental; PMID:8206942); FAA2, Long-chain-fatty-acid--CoA ligase 2 (P39518; physiological direction left-to-right; experimental; PMID:8206942)

Literature: PMID:8206942

These participants make up RHEA:33643: (9Z)-tetradecenoate + ATP + CoA = (9Z)-tetradecenoyl-CoA + AMP + diphosphate
Gene Ontology function: GO:0004467 long-chain fatty acid-CoA ligase activity
Specific form of: a long-chain fatty acid + ATP + CoA = a long-chain fatty acyl-CoA + AMP + diphosphate (RHEA:15421)
